Biosynthetic pathway for synthesis of floridoside
Jasmonates and Ethylene Shape Floridoside Synthesis during Carposporogenesis in the Red Seaweed Grateloupia imbricata. Pilar Garcia-Jimenez, et al. Mar Drugs. 2024 Mar;22(3). PMC10972271, F1

Schematic of biosynthetic pathway for synthesis of floridoside. DHAP, dihydroxyacetone phosphate; GALT, galactose-1-phosphate uridyltransferase; G3PD, glycerol 3-phosphate dehydrogenase; MGDGS, monogalactosyl diacylglyceride synthase; DGDGS, digalactosyl diacylglyceride synthase
